POLR3F: pathway-derived functional interactions
Reactome functional interaction network. Organism: Homo sapiens.

- POLR3F is acted on by [activation] NFIA, NFIB, NFIC, NFIX, SSB.
- POLR3F is functionally linked, without direction, to [same complex, shared input] BDP1, BRF1, BRF2, GTF3A, GTF3C1, GTF3C2, GTF3C3, GTF3C4, GTF3C5, GTF3C6, POU2F1, SNAPC1, SNAPC2, SNAPC3, SNAPC4, SNAPC5, TBP, ZNF143.
- POLR3F is functionally linked, without direction, to [same complex] CRCP, POLR1C, POLR1D, POLR2E, POLR2F, POLR2H, POLR2K, POLR2L, POLR3A, POLR3B, POLR3C, POLR3D, POLR3E, POLR3G, POLR3GL, POLR3H, POLR3K.